cobaltous chloride
Gallus gallus, Comparative Toxicogenomics Database, MeSH C018021

Cobaltous chloride results in increased expression of mRNA:
- HMOX1 (PMID 10942197)

Interactions in context:
- Acetylcysteine inhibits the reaction [cobaltous chloride results in increased expression of HMOX1 mRNA] (PMID 10942197)
- cobaltous chloride promotes the reaction [Glutethimide results in increased expression of HMOX1 protein] (PMID 2759551)
- Quercetin inhibits the reaction [cobaltous chloride results in increased expression of HMOX1 mRNA] (PMID 10942197)

Effects on cell and tissue processes:
- cobaltous chloride inhibits the reaction [Glutethimide results in increased porphyrin-containing compound biosynthetic process], in Hepatocytes, Cells, Cultured (PMID 2759551)
- cobaltous chloride inhibits the reaction [[Glutethimide results in increased porphyrin-containing compound biosynthetic process] which results in increased abundance of Uroporphyrins], in Hepatocytes, Cells, Cultured (PMID 2759551)
